Calcium/calmodulin-dependent protein kinase II alpha (gene CAMK2A, UniProt Q08E45, BMDBP01092)

Organism: Bos taurus
Type: enzyme
General function: Involved in ATP binding

Associated metabolites:
D-Glutamic acid